Curated chemical-gene interactions, Comparative Toxicogenomics Database
Organism: Mus musculus

The compound results in decreased expression of protein:
- Bax, Daxx, Fas (PMID 17208988)

The compound results in decreased activity of protein:
- Jun, Mapk8, Mapk9 (PMID 17208988)

The compound results in increased expression of protein modified form:
- Mapk1, Mapk3 (PMID 17208988)

The compound results in decreased expression of protein modified form:
- Mapk8, Mapk9 (PMID 17208988)

Interactions in context:
- the compound results in decreased expression of and results in decreased activity of CASP3 protein (PMID 17208988)

Effects on cell and tissue processes:
- the compound inhibits the reaction [FAS protein results in increased apoptotic process], in Heart, Granulation Tissue, Myofibroblasts, Cells, Cultured (PMID 17208988)
- the compound results in decreased apoptotic process, in Heart, Granulation Tissue (PMID 17208988)
- the compound results in decreased regulation of blood pressure, in Blood Vessels (PMID 17208988)
- the compound results in decreased response to oxidative stress, in Heart, Granulation Tissue (PMID 17208988)

Compound: olmesartan (MeSH C437965)
